Pathway figure: CMTM7 as a novel molecule of ATG14L-Beclin1-VPS34 complex enhances autophagy by Rab5 to regulate tumorigenicity
Paper: CMTM7 as a novel molecule of ATG14L-Beclin1-VPS34 complex enhances autophagy by Rab5 to regulate tumorigenicity. Baocai Liu, et al. Cell Commun Signal. 2021;19:77. PMC8287682, F9
Text mining of the figure suggests these Homo sapiens genes: CMTM7, POR, MTOR

Caption: A model for the regulation of CMTM7 on autophagy and tumorigenicity. CMTM7 is mainly involved in the initiation of autophagosome formation through Rab5-mediated functional groups of ATG14L-Beclin1-VPS34 complex and mTOR signaling pathway, and plays a tumor-suppressive role by enhancing autophagy
